Dysregulation of the kallikrein-kinin system in bronchoalveolar lavage fluid of patients with severe COVID-19
Dysregulation of the kallikrein-kinin system in bronchoalveolar lavage fluid of patients with severe COVID-19. Caroline P. Martens, et al. eBioMedicine. 2022 Sep;83:104195. PMC9352453, F1

The kallikrein-kinin system links coagulation and inflammation in COVID-19.The metabolic pathway of bradykinin, Lys-bradykinin and their metabolites. Severe acute respiratory syndrome coronavirus 2 (SARS-CoV-2) causes downregulation and functional deficiency of angiotensin-converting enzyme 2 (ACE2), which could impair the degradation of kinin peptides that act on bradykinin receptor 1. Excessive activation of bradykinin receptor 1 results in both hyperinflammatory responses and pulmonary edema, whereas factor XII (FXII) activation leads to coagulation activation and provides a feedback loop with activation of the kallikrein-kinin pathway. Aprotinin inhibits plasma and tissue kallikrein, in addition to its in vitro observed antiviral actions. ACE indicates angiotensin-converting enzyme; C-peptidase, carboxypeptidase; IL-1, interleukin-1; N-peptidase, aminopeptidase; TNFα, tumor necrosis factor alpha. This figure was created with BioRender.

Text mining of the figure suggests these Homo sapiens genes: 100187907, ACE, ACE2
